ABHD6 (Monoacylglycerol lipase ABHD6, Q9BV23), Homo sapiens
===========================================================

Lipid metabolism enzyme curated in SwissLipids (SLP:000001042). Curated reactions: 12.

1. 1-octanoylglycerol + H2O => glycerol + H+ + octanoate (RHEA:44329)
2. 1-monocaprylglycerol + H2O => decanoate + glycerol + H+ (RHEA:44321)
3. 1-monolauroylglycerol + H2O => glycerol + H+ + dodecanoate (RHEA:44317)
4. H2O + 1-monomyristoylglycerol => glycerol + tetradecanoate + H+ (RHEA:44313)
5. H2O + 2-hexadecanoyl-sn-glycerol => glycerol + hexadecanoate + H+ (RHEA:39964)
6. H2O + 2-(9Z)-octadecenoylglycerol => (9Z)-octadecenoate + H+ + glycerol (RHEA:38492)
7. 1-(9Z)-octadecenoylglycerol + H2O => H+ + glycerol + (9Z)-octadecenoate (RHEA:38488)
8. H2O + 2-(9Z,12Z-octadecadienoyl)-sn-glycerol => (9Z,12Z)-octadecadienoate + H+ + glycerol (RHEA:44733)
9. H2O + 2-(5Z,8Z,11Z,14Z)-eicosatetraenoylglycerol => (5Z,8Z,11Z,14Z)-eicosatetraenoate + glycerol + H+ (RHEA:26133)
10. 1-arachidonoylglycerol + H2O => (5Z,8Z,11Z,14Z)-eicosatetraenoate + glycerol + H+ (RHEA:44729)
11. 1 (S,S)-3-(9Z-octadecenoyl)-sn-glycero-1-phospho-(3'-(9Z-octadecenoyl)-1'-sn-glycerol) + 1 H2O => 1 (S,S)-3-(9Z-octadecenoyl)-sn-glycero-1-phospho-(1'-sn-glycerol) + 1 H+ + 1 (9Z)-octadecenoate (RHEA:55713)
12. 1 1-monolinolein + 1 H2O => 1 H+ + 1 glycerol + 1 (9Z,12Z)-octadecadienoate (RHEA:48429)